Signaling by EGF and PDGF in the regulation of Beta-cell proliferation
Human β-Cell Proliferation and Intracellular Signaling Part 2: Still Driving in the Dark Without a Road Map. Ernesto Bernal-Mizrachi, et al. Diabetes. 2014 Mar;63(3):819-831. PMC3931400, Figure 2

Signaling by EGF and PDGF in the regulation of β-cell proliferation. Schematic representation of the signaling pathways activated by EGF family of proteins and PDGF in rodent (A) and human (B) β-cells. Multiple members of the EGF family of proteins, including BTC, EGF, HB-EGF, TGF-α, and epiregulin, have been shown to act in β-cells. ErbB family of receptors is expressed in β-cells and BTC binding to ErbB1, also called EGFR, and ErbB2 has been reported to activate the IRS2/PI3K pathway, which in turn signals via PDK-1 to modulate Akt and PKCζ. EGF binding to ErbB receptors in β-cells leads to activation of Akt and ERK signaling pathways. GLP-1 through activation of ADAM proteins can lead to the secretion of BTC from β-cells that act upon ErbB receptors. Activation of these pathways leads to enhanced rodent β-cell proliferation, an aspect unknown in human β-cells. PDGF receptors are expressed in β-cells but their expression is attenuated during aging. PDGF binding to PDGFR leads to activation of ERK1/2, increased expression of the histone methyltransferase, Ezh2, repression of the cell-cycle inhibitor p16INK4, and increased β-cell proliferation. This pathway is preserved in juvenile human β-cells and leads to enhanced replication. Gray lines are molecules and pathways that are known to exist in rodents but are unknown in human β-cells. (A high-quality color representation of this figure is available in the online issue.)

Candidate Homo sapiens genes, from OCR of the figure and alias matching: HBEGF, TGFA, EGF, BTC, EGFR, ERBB2, ERBB3, ERBB4, PDK1, EZH2, PTEN, TSC1, TSC2, RHEB, EIF4E
